Acylglycerol kinase, mitochondrial (gene AGK, UniProt Q7ZW00, HMDBP12119); also called Multiple substrate lipid kinase, MuLK, Multi-substrate lipid kinase

Organism: Danio rerio
EC: 2.7.1.107, 2.7.1.138, 2.7.1.94
Specific function: Lipid kinase that can phosphorylate both monoacylglycerol and diacylglycerol to form lysophosphatidic acid (LPA) and phosphatidic acid (PA), respectively (By similarity). Phosphorylates ceramide but not sphingosine (By similarity). Phosphorylates 1,2-dioleoylglycerol more rapidly than 2,3-dioleoylglycerol (By similarity). Independently of its lipid kinase activity, acts as a component of the TIM22 complex (By similarity). The TIM22 complex mediates the import and insertion of multi-pass transmembrane proteins into the mitochondrial inner membrane by forming a twin-pore translocase that uses the membrane potential as the external driving force (By similarity).
Domains: DAGK_cat (PF00781)

Associated metabolites:
Diacylglycerol

Pathways:
Glycerolipid metabolism (map00561)

Gene Ontology:
Biological process: sphingolipid metabolic process; ceramide biosynthetic process; sphingosine biosynthetic process; phosphorylation; glycerolipid metabolic process; protein insertion into mitochondrial inner membrane
Cellular component: mitochondrial inner membrane; integral to mitochondrial inner membrane; TIM22 mitochondrial import inner membrane insertion complex; mitochondrial intermembrane space; mitochondrial membrane; cytoplasm; mitochondrion; intracellular membrane-bounded organelle; membrane
Molecular function: ATP binding; lipid kinase activity; dihydroceramide kinase activity; ceramide kinase activity; acylglycerol kinase activity; diacylglycerol kinase activity; D-erythro-sphingosine kinase activity; NAD+ kinase activity

References:
PMID 23594743